# Posterior Fossa Meningioma
Organism: Homo sapiens
Source: DisGeNet, disease

Members (12):
AKT1, ALAD, BAP1, CST3, CSTB, CTSL, HES1, MLLT10, NF2, PGR, PTEN, SMO